Pathway: protoporphyrin-IX biosynthesis
Organism: Mycolicibacterium paratuberculosis (strain ATCC BAA-968 / K-10) (Mycobacterium paratuberculosis)

Class: Porphyrin-containing compound metabolism

Sub-pathway: 5-aminolevulinate from L-glutamyl-tRNA(Glu)
Step 1 of 2: Glutamyl-tRNA reductase, gene hemA (MAP_4002), UniProt Q73SS1, EC 1.2.1.70
  (S)-4-amino-5-oxopentanoate + tRNA(Glu) + NADP(+) = L-glutamyl-tRNA(Glu) + NADPH + H(+) [RHEA:12344]
  Evidence for the pathway: by sequence model
Step 2 of 2: Glutamate-1-semialdehyde 2,1-aminomutase, gene hemL (MAP_4020), UniProt Q73SQ3, EC 5.4.3.8
  (S)-4-amino-5-oxopentanoate = 5-aminolevulinate [RHEA:14265]
  Cofactors: pyridoxal 5'-phosphate
  Location: Cytoplasm
  Evidence for the pathway: by sequence model

Sub-pathway: coproporphyrinogen-III from 5-aminolevulinate
Step 2 of 4: Porphobilinogen deaminase, gene hemC (MAP_4003), UniProt Q73SS0, EC 2.5.1.61
  4 porphobilinogen + H2O = hydroxymethylbilane + 4 NH4(+) [RHEA:13185]
  Cofactors: dipyrromethane
  Function: Tetrapolymerization of the monopyrrole PBG into the hydroxymethylbilane pre-uroporphyrinogen in several discrete steps.
  Evidence for the pathway: by sequence model
Step 4 of 4: Uroporphyrinogen decarboxylase, gene hemE (MAP_2799c), UniProt Q73W61, EC 4.1.1.37
  uroporphyrinogen III + 4 H(+) = coproporphyrinogen III + 4 CO2 [RHEA:19865]
  Location: Cytoplasm
  Function: Catalyzes the decarboxylation of four acetate groups of uroporphyrinogen-III to yield coproporphyrinogen-III.
  Evidence for the pathway: by sequence model
